RCOR3
Organism: Homo sapiens
Identifier: Q9P2K3
Protein name: REST corepressor 3

Regulation collected from pathway and interaction resources:
AR (Androgen receptor) regulates transcription of RCOR3 [HTRIdb; PMID 20610535]
FOXP3 (Forkhead box protein P3) regulates transcription of RCOR3 [HTRIdb; PMID 20554955]
hsa-miR-200c targets the mRNA of RCOR3 [miRTarBase; PMID 21867514]
Binding partners, no direction known: CEP70 [HPRD, SPIKE; PMID 16189514]; GSE1 [HPRD, HuRI, IntAct; PMID 16189514, 19060904, 25416956, 29892012, 32814053]; KDM1A [HINT, HuRI, Lit-BM-17; PMID 21258344, 24820421, 23455924]; KRT15 [HPRD, HuRI, InnateDB, IntAct, SPIKE; PMID 16189514, 25416956]; MTUS2 [HuRI, IntAct; PMID 30886144, 32296183]; NECAB2 [HPRD, HuRI, SPIKE; PMID 16189514, 16713569]; NINL [HPRD, IntAct, SPIKE; PMID 16189514, 25416956]

Intercellular roles and location: intracellular